MNXR118378: reaction in the MetaNetX namespace

Reaction: acetyl-CoA (MNXM1104266) + a sophorosyloxyfatty acid (MNXM114400) = a sophorosyloxyfatty acid  O(6'')-acetate (MNXM114352) + CoA (MNXM727276)
Not balanced or not checked.
Compounds:
- acetyl-CoA (MNXM1104266; chebi:57288), C23H34N7O17P3S, charge -4, SMILES CC(=O)SCCNC(=O)CCNC(=O)[C@H](O)C(C)(C)COP(=O)([O-])OP(=O)([O-])OC[C@H]1O[C@@H](N2C=NC3=C2N=CN=C3N)[C@H](O)[C@@H]1OP(=O)([O-])[O-]
- a sophorosyloxyfatty acid (MNXM114400; metacycM:Sophorosyloxy-Fatty-Acids)
- a sophorosyloxyfatty acid  O(6'')-acetate (MNXM114352; metacycM:Sophorosyloxy-FAs-O-6-Acet)
- CoA (MNXM727276; chebi:57287), C21H32N7O16P3S, charge -4, SMILES CC(C)(COP(=O)([O-])OP(=O)([O-])OC[C@H]1O[C@@H](N2C=NC3=C2N=CN=C3N)[C@H](O)[C@@H]1OP(=O)([O-])[O-])[C@@H](O)C(=O)NCCC(=O)NCCS
EC numbers: 2.3.1

The same reaction in each source database:
- MetaCyc RXN-13887: a sophorosyloxyfatty acid + acetyl-CoA => a sophorosyloxyfatty acid  O(6'')-acetate + coenzyme A
